Ferric-Hydroxamate-Complexes (cpd29256) in ModelSEED biochemistry

Synonyms: a ferric hydroxamate complex; an iron (III) hydroxamate; an iron (III) hydroxamate complex

MetaCyc Ferric-Hydroxamate-Complexes

Formed in:
- H2O [inside] + ATP [inside] + Ferric-Hydroxamate-Complexes [outside] => ADP [inside] + Phosphate [inside] + H+ [inside] + Ferric-Hydroxamate-Complexes [inside] (rxn27627, EC 3.6.3.34, 7.2.2.p)